Hepatorenal tyrosinemia
Hepatorenal tyrosinemia. Teruo KITAGAWA. Proc Jpn Acad Ser B Phys Biol Sci. 2012 May 11;88(5):192-200. PMC3410490, F2

Metabolic pathway of phenylalanine and tyrosine.
